Relations of Homo sapiens PKIA in Comparative Toxicogenomics Database, through Pathway Commons
Gene-to-gene relations here were derived automatically, often by joining two papers through a shared chemical. They need not mean that one gene acts on the other.

PKIA has its expression controlled by NOG [PMID 27188386].
PKIA has its state changed by ABCB1 [PMID 25728017, 28903495]; ALAD [PMID 16341691, 19515364, 20510440, 28903495, 30025905, 30081045]; ALDH2 [PMID 28212632, 28903495]; BACH1 [PMID 28903495, 36096218]; GCLM [PMID 25728017, 28903495]; GSTT1 [PMID 25728017, 28903495]; HECTD4 [PMID 28212632, 28903495]; MT2A [PMID 22005883, 28903495]; MYL2 [PMID 28212632, 28903495]; SLC11A2 [PMID 25483413, 28903495]; SLC4A7 [PMID 17687451, 28903495]; STIM1 [PMID 24953315, 28903495]; TRPC1 [PMID 24953315, 28903495]; VDR [PMID 19515364, 20692022, 23433214, 28903495].
PKIA is affected by 17beta-estradiol [PMID 17404688]; 2-methylcholine [PMID 21179406]; Arsenic [PMID 25304211]; CGP 52608 [PMID 28238834]; afimoxifene [PMID 16849584]; all-trans-retinoic acid [PMID 23724009]; aristolochic acid A [PMID 33212167]; arsenite(3-) [PMID 23974009]; benzo[a]pyrene [PMID 27901495, 32234424]; bisphenol A [PMID 22576693, 25181051, 31601247]; bortezomib [PMID 20977926]; butanal [PMID 26079696]; carbamazepine [PMID 25979313]; cyclosporin A [PMID 20106945]; cytarabine [PMID 21198554]; dorsomorphin [PMID 27188386]; doxorubicin [PMID 25896364, 29803840]; fulvestrant [PMID 31601247]; hydroquinone [PMID 31256213]; lead(0) [PMID 28903495]; paracetamol [PMID 24910983, 29067470, 33387578]; phenobarbital [PMID 19159669]; progesterone [PMID 17404688]; sodium arsenite [PMID 34032870]; temozolomide [PMID 31758290].
PKIA is affected by trichostatin A [PMID 26272509, 27188386]; triclosan [PMID 30510588]; tunicamycin [PMID 22378314]; valproic acid [PMID 24383497, 26272509, 27188386, 28001369, 29154799]; zoledronic acid [PMID 24714768].
PKIA is in a complex with PRKACB; RORA.